MYBR1 regulon
Arabidopsis thaliana, ATRM (Arabidopsis Transcriptional Regulatory Map)

Regulator gene: AT5G67300, myb domain protein r1

Activated targets (1):
- EIN2 (AT5G03280), NRAMP metal ion transporter family protein: PMID 21117868

Repressed targets (6):
- HAB2 (AT1G17550), homology to ABI2: PMID 18162593
- HAB1 (AT1G72770), HYPERSENSITIVE TO ABA1: PMID 18162593
- PP2CA (AT3G11410), protein phosphatase 2CA: PMID 18162593
- ABI1 (AT4G26080), Protein phosphatase 2C family protein: PMID 18162593
- PDF1.2 (AT5G44420), plant defensin 1.2: PMID 20826953
- ABI2 (AT5G57050), Protein phosphatase 2C family protein: PMID 18162593
